L-threonine degradation via oxydo-reductase pathway in Shewanella baltica (strain OS155 / ATCC BAA-1091)

Class: Amino-acid degradation

Sub-pathway: glycine from L-threonine
Step 1 of 2: L-threonine 3-dehydrogenase, gene tdh (Sbal_0057), UniProt A3CYN0, EC 1.1.1.103
  L-threonine + NAD(+) = (2S)-2-amino-3-oxobutanoate + NADH + H(+) [RHEA:13161]
  Cofactors: Zn(2+)
  Location: Cytoplasm
  Function: Catalyzes the NAD(+)-dependent oxidation of L-threonine to 2-amino-3-ketobutyrate.
  Evidence for the pathway: by sequence model
